Gluconeogenesis in Shewanella sp. (strain W3-18-1)

Class: Carbohydrate biosynthesis

Member: Fructose-1,6-bisphosphatase class 1, gene fbp (Sputw3181_3495), UniProt A1RNR2, EC 3.1.3.11
  beta-D-fructose 1,6-bisphosphate + H2O = beta-D-fructose 6-phosphate + phosphate [RHEA:11064]
  Cofactors: Mg(2+)
  Location: Cytoplasm
  Evidence for the pathway: by sequence model
Member: Phosphoenolpyruvate carboxykinase (ATP), gene pckA (Sputw3181_3708), UniProt A1RPC2, EC 4.1.1.49
  oxaloacetate + ATP = phosphoenolpyruvate + ADP + CO2 [RHEA:18617]
  Cofactors: Mn(2+)
  Location: Cytoplasm
  Function: Involved in the gluconeogenesis. Catalyzes the conversion of oxaloacetate (OAA) to phosphoenolpyruvate (PEP) through direct phosphoryl transfer between the nucleoside triphosphate and OAA.
  Evidence for the pathway: by sequence model
Member: Glucose-6-phosphate isomerase, gene pgi (Sputw3181_3117), UniProt A1RMN7, EC 5.3.1.9
  alpha-D-glucose 6-phosphate = beta-D-fructose 6-phosphate [RHEA:11816]
  Location: Cytoplasm
  Function: Catalyzes the reversible isomerization of glucose-6-phosphate to fructose-6-phosphate.
  Evidence for the pathway: by sequence model
Member: Triosephosphate isomerase, gene tpiA (Sputw3181_1066), UniProt A1RGX1, EC 5.3.1.1
  D-glyceraldehyde 3-phosphate = dihydroxyacetone phosphate [RHEA:18585]
  Location: Cytoplasm
  Function: Involved in the gluconeogenesis. Catalyzes stereospecifically the conversion of dihydroxyacetone phosphate (DHAP) to D-glyceraldehyde-3-phosphate (G3P).
  Evidence for the pathway: by sequence model
